Organism: Homo sapiens
EC: 1.1.1.n12, 1.1.1.62, 1.1.1.239
Location: Mitochondrion matrix
General function: Involved in oxidoreductase activity
Specific function: NAD-dependent 17-beta-hydroxysteroid dehydrogenase with highest activity towards estradiol. Has very low activity towards testosterone. The heteroteramer with CBR4 has NADH-dependent 3-ketoacyl-acyl carrier protein reductase activity. May play a role in biosynthesis of fatty acids in mitochondria.
Domains: adh_short (PF00106)

## Reactions
Estradiol + NAD(P)(+) = Estrone + NAD(P)H (experimental data)
reaction R01836 (experimental data)
reaction R02352 (experimental data)
reaction R02353 (experimental data)
reaction R04681 (experimental data)
reaction R04682 (experimental data)
reaction R08945 (experimental data)
reaction R08980 (experimental data)

## Pathways
estrogen biosynthesis; fatty acid biosynthesis (map00061); Steroid hormone biosynthesis (map00140)

## Associated metabolites
NAD; NADH; Testosterone; Estrone; Estradiol; Estriol; NADP; NADPH; 16a-Hydroxyestrone; Androstenedione; Hydrogen Ion; 16b-Hydroxyestrone; 11beta,17beta-Dihydroxy-4-androsten-3-one; 11b-Hydroxyandrost-4-ene-3,17-dione

## Gene Ontology
Biological process: androgen metabolic process; fatty acid biosynthetic process; estrogen biosynthetic process
Cellular component: mitochondrial envelope; mitochondrial matrix; plasma membrane
Function: binding; catalytic activity; oxidoreductase activity
Molecular function: testosterone 17-beta-dehydrogenase (NAD+) activity; estradiol 17-beta-dehydrogenase activity; 3-hydroxyacyl-CoA dehydrogenase activity; nucleotide binding; testosterone dehydrogenase (NAD+) activity
Process: oxidation reduction; metabolic process

## References
PMID 14574404, PMID 15489334, PMID 16959974, PMID 8812499, PMID 17978863, PMID 19571038, PMID 18852215

Protein: Estradiol 17-beta-dehydrogenase 8 (gene HSD17B8, UniProt Q92506, HMDBP00453, locus 6p21.3); also called 17-beta-HSD 8, 17-beta-hydroxysteroid dehydrogenase 8, 3-oxoacyl-[acyl-carrier-protein] reductase, Ke-6, Protein Ke6, Really interesting new gene 2 protein, Testosterone 17-beta-dehydrogenase 8